# CHRNA4
Organism: Homo sapiens

Complexes listed under this subunit:
AcetylcholineReceptor_a6a4b3: CHRNA4, CHRNB3, CHRNA6 [CellPhoneDB]